A human gene variant entry

[Variations]
* mutations; OmimVar: 135940

[Networks]
* Cornified envelope formation (nt06545)

[Diseases]
* Ichthyosis vulgaris (H00735)
* Atopic dermatitis (H01358)

The variant described above: FLG mutaiton
KEGG variant 2312v1, Homo sapiens
Type: Loss of function
Gene: FLG  filaggrin

[References]
* Smith FJ et al. Loss-of-function mutations in the gene encoding filaggrin cause ichthyosis vulgaris. Nat Genet 38:337-42 (2006) doi:10.1038/ng1743
* Weidinger S et al. Loss-of-function variations within the filaggrin gene predispose for atopic dermatitis with allergic sensitizations. J Allergy Clin Immunol 118:214-9 (2006) doi:10.1016/j.jaci.2006.05.004
